Protein glycosylation in Solanum lycopersicum (Tomato) (Lycopersicon esculentum)

Class: Protein modification

Member: Dolichyl-diphosphooligosaccharide--protein glycosyltransferase subunit DAD1, gene DAD1, UniProt Q9SMC4
  Location: Endoplasmic reticulum membrane; Multi-pass membrane protein
  Function: Subunit of the oligosaccharyl transferase (OST) complex that catalyzes the initial transfer of a defined glycan (Glc(3)Man(9)GlcNAc(2) in eukaryotes) from the lipid carrier dolichol-pyrophosphate to an asparagine residue within an Asn-Xaa-Ser/Thr consensus motif in nascent polypeptide chains, the first step in protein N-glycosylation. N-glycosylation occurs cotranslationally and the complex associates with the Sec61 complex at the channel-forming translocon complex that mediates protein translocation across the endoplasmic reticulum (ER). All subunits are required for a maximal enzyme activity.
Member: Probable UDP-N-acetylglucosamine--peptide N-acetylglucosaminyltransferase SPINDLY, gene SPY, UniProt Q8RVB2, EC 2.4.1.255
  L-seryl-[protein] + UDP-N-acetyl-alpha-D-glucosamine = 3-O-(N-acetyl-beta-D-glucosaminyl)-L-seryl-[protein] + UDP + H(+) [RHEA:48904]
  L-threonyl-[protein] + UDP-N-acetyl-alpha-D-glucosamine = 3-O-(N-acetyl-beta-D-glucosaminyl)-L-threonyl-[protein] + UDP + H(+) [RHEA:48908]
  Location: Nucleus
